Causal activity model. Organism: Rattus norvegicus.

1. galactosylgalactosylxylosylprotein 3-beta-glucuronosyltransferase activity, enabled by B3gat1 [direct assay: PMID 16543228]
   occurs in: Golgi apparatus [PMID 16543228]

Gene products: B3gat1

Model: B3gat1 (RGD:70880)